Organism: Burkholderia pseudomallei (strain 1710b)

Member: Lipoprotein signal peptidase, gene lspA (BURPS1710b_1121), UniProt Q3JV70, EC 3.4.23.36
  Release of signal peptides from bacterial membrane prolipoproteins. Hydrolyzes -Xaa-Yaa-Zaa-|-(S,diacylglyceryl)Cys-, in which Xaa is hydrophobic (preferably Leu), and Yaa (Ala or Ser) and Zaa (Gly or Ala) have small, neutral side chains.
  Location: Cell inner membrane; Multi-pass membrane protein
  Evidence for the pathway: by sequence model

Pathway: lipoprotein biosynthesis (signal peptide cleavage) (protein modification) in Burkholderia pseudomallei (strain 1710b).
